iCHOv1_DG44: VITAMIN A METABOLISM
Organism: Cricetulus griseus
32 reactions and 10 genes.
The model file names no subsystems; reactions are grouped by the subsystem or pathway that their identifiers have in BiGG, VMH, KEGG or MetaCyc, so a group may be only a fragment of its pathway.

reaction | equation | compartment | EC | gene rule | PMID
Retinol dehydrogenase (all-trans,NADPH) | NADP+ + All-trans-Retinol ⇌ H+ + NADPH + All-trans-Retinal | cytosol | 1.1.1.300, 1.1.1.- | Rdh12 or Rdh14 or Rdh11 or Rdh8 or Rdh10 or LOC100760372 or Rdh13 | -
Retinal dehydrogenase | H2O + NAD+ + All-trans-Retinal ⇌ 2 H+ + NADH + Retinoate | cytosol | 1.2.1.36 | LOC100761706 | -
13-cis-retinoic acid isomerase | Retinoate ⇌ 13-cis-retinoate | cytosol | - | - | -
13-cis-4-oxo-retinoic acid formation (oxidation) | 13-cis-retinoate + O2 → 13-cis-oxo-retinoic acid + H2O | cytosol | - | - | -
13-cis-4-oxo-retinoic acid isomerase | 4-oxo-retonoic acid ⇌ 13-cis-oxo-retinoic acid | cytosol | - | - | -
Retinal dehydrogenase | H2O + NAD+ + Cis-13-retinal ⇌ 13-cis-retinoate + 2 H+ + NADH | cytosol | - | - | -
4-oxo-retinoic acid formation (oxidation) | O2 + Retinoate → H2O + 4-oxo-retonoic acid | cytosol | - | - | -
Retinoic acid hydroxylation (P450) | H+ + NADPH + O2 + Retinoate → H2O + 4 hydroxy retinoic acid + NADP+ | cytosol | 1.14.14.1 | - | -
Retinal isomerase (11-cis) | All-trans-Retinal ⇌ 11-cis-Retinal | cytosol | 5.2.1.3 | - | -
Retinol dehydrogenase (11-cis,NADPH) | NADP+ + 11-cis-Retinol ⇌ H+ + NADPH + 11-cis-Retinal | cytosol | 1.1.1.- | Rdh12 or Rdh11 or Rdh13 or Rdh14 or LOC100760372 | -
Retinal isomerase (9-cis) | All-trans-Retinal ⇌ Cis-9-retinal | cytosol | - | - | -
Retinol dehydrogenase (9-cis,NADPH) | NADP+ + 9-cis-retinol ⇌ H+ + NADPH + Cis-9-retinal | cytosol | 1.1.1.- | Rdh12 or Rdh11 or Rdh13 or Rdh14 or LOC100760372 | -
Retinol acyltransferase | Rtotal2coa c + All-trans-Retinol → CoA + Fatty acid retinol | cytosol | - | Awat2 | -
Retinyl ester hydrolase (9-cis), extracellular | Fatty acid 9-cis-retinol + H2O → R total 2 position + H+ + 9-cis-retinol | extracellular space | - | - | -
Retinyl ester hydrolase (11-cis), extracellular | Fatty acid 11-cis-retinol + H2O → R total 2 position + H+ + 11-cis-Retinol | extracellular space | - | - | -
Retinyl ester hydrolase, extracellular | H2O + Fatty acid retinol → R total 2 position + H+ + All-trans-Retinol | extracellular space | - | - | -
RE2651 | All-trans-Retinal ⇌ Cis-9-retinal | endoplasmic reticulum | - | - | -
Retinal Dehydrogenase | H2O + NAD+ + Cis-9-retinal ⇌ 9-cis-retinoate + 2 H+ + NADH | endoplasmic reticulum | - | - | -
RE2658 | Retinoate ⇌ 9-cis-retinoate | endoplasmic reticulum | - | - | -
RE2655 | All-trans-Retinal ⇌ Cis-13-retinal | endoplasmic reticulum | - | - | -
Retinal Dehydrogenase | H2O + NAD+ + Cis-13-retinal ⇌ 2 H+ + NADH + Retinoate | endoplasmic reticulum | - | - | -
UDP-glucuronosyltransferase 1-10 precursor, microsomal | Retinoate + UDP-D-glucuronate → Retinoyl glucuronide + UDP | endoplasmic reticulum | 2.4.1.17 | LOC100763538 | -
RE2659 | Retinoate ⇌ 13-cis-retinoate | endoplasmic reticulum | - | - | -
UDP-glucuronosyltransferase 1-10 precursor, microsomal (13-cis) | 13-cis-retinoate + UDP-D-glucuronate → 13-cis-retinoyl glucuronide + UDP | endoplasmic reticulum | - | - | -
Retinal Dehydrogenase | H2O + NAD+ + Cis-13-retinal ⇌ 13-cis-retinoate + 2 H+ + NADH | endoplasmic reticulum | - | - | -
Retinol isomerase (11-cis) | All-trans-Retinol ⇌ 11-cis-Retinol | cytosol | 5.2.1.7 | - | -
Lecithin retinol acyltransferase (11-cis) | Phosphatidylcholine + 11-cis-Retinol → Fatty acid 11-cis-retinol + Lysophosphatidylcholine | cytosol | - | - | -
Retinyl ester hydrolase (11-cis) | Fatty acid 11-cis-retinol + H2O → R total 2 position + H+ + 11-cis-Retinol | cytosol | - | - | -
Retinol isomerase (9-cis) | All-trans-Retinol ⇌ 9-cis-retinol | cytosol | - | - | -
Lecithin retinol acyltransferase (9-cis) | Phosphatidylcholine + 9-cis-retinol → Fatty acid 9-cis-retinol + Lysophosphatidylcholine | cytosol | - | - | -
Retinyl ester hydrolase (9-cis) | Fatty acid 9-cis-retinol + H2O → R total 2 position + H+ + 9-cis-retinol | cytosol | - | - | -
Retinol isomerase (13-cis) | All-trans-Retinol ⇌ Cis-13-retinol | cytosol | - | - | -

Genes: LOC100761706, Rdh12, Rdh14, Rdh11, Rdh8, Rdh10, LOC100760372, Rdh13, Awat2, LOC100763538